GDP-beta-L-fucose (cpd23744) in ModelSEED biochemistry

formula C16H23N5O15P2, charge -2, mass 589.0; SMILES C[C@@H]1O[C@H](OP(=O)([O-])OP(=O)([O-])OC[C@H]2O[C@@H](n3cnc4c(=O)[nH]c(N)nc43)[C@H](O)[C@@H]2O)[C@@H](O)[C@H](O)[C@@H]1O; InChIKey LQEBEXMHBLQMDB-JGQUBWHWSA-L

Synonyms: GDP-L-Fuc; GDP-L-Fucp; GDP-L-fucopyranose; GDP-beta-L-fucopyranose; guanosine 5'-[3-(6-deoxy-beta-L-galactopyranosyl) diphosphate]; guanosine diphosphate fucose

MetaCyc CPD-13118; ChEBI 57273

Formed in:
- GTP + H+ + L-Fucose 1-phosphate <=> PPi + GDP-beta-L-fucose (rxn44015, EC 2.7.7.30)
Consumed in:
- GDP-beta-L-fucose + GnGn-GP <=> GDP + 2 H+ + N(4)-{N-acetyl-beta-D-glucosaminyl-(1,2)-alpha-D-mannosyl-(1,3)-[N-acetyl-beta-D-glucosaminyl-(1,2)-alpha-D-mannosyl-(1,6)]-beta-D-mannosyl-(1,4)-N-acetyl-beta-D-glucosaminyl-(1,4)-[alpha-L-fucosyl-(1,3)]-N-acetyl-beta-D-glucosaminyl}asparagine (rxn17566, EC 2.4.1.214)
- GDP-beta-L-fucose + Protein-Serines <=> GDP + H+ + L-fucose-protein-serine (rxn17570, EC 2.4.1.221)
- GDP-beta-L-fucose + GnGn-GP <=> GDP + 2 H+ + N4-{N-acetyl-beta-D-glucosaminyl-(1,2)-alpha-D-mannosyl-(1,3)-[N-acetyl-beta-D-glucosaminyl-(1,2)-alpha-D-mannosyl-(1,6)]-beta-D-mannosyl-(1,4)-N-acetyl-beta-D-glucosaminyl-(1,4)-[alpha-L-fucosyl-(1,6)]-N-acetyl-beta-D-glucosaminyl}asparagine (rxn17611, EC 2.4.1.68)
- GDP-beta-L-fucose + beta-D-Gal-(1->3)-alpha-D-GalNAc-(1->3)-alpha-D-GalNAc-diphospho-ditrans,octacis-undecaprenol <=> GDP + H+ + alpha-L-Fuc-(1->2)-beta-D-Gal-(1->3)-alpha-D-GalNAc-(1->3)-alpha-D-GalNAc-diphospho-ditrans,octacis-undecaprenol (rxn40627, EC 2.4.1.308)
- Lc4Cer + GDP-beta-L-fucose <=> GDP + H+ + III2-a-Fucosyllactotetraosylceramides (rxn40931, EC 2.4.1.69)
- NADP + GDP-beta-L-fucose <=> NADPH + H+ + GDP-4-dehydro-D-rhamnose (rxn41323, EC 1.1.1.271)
- GDP-beta-L-fucose + beta-Gal-13-beta-Gal-R <=> GDP + H+ + Type-5-H-Antigen (rxn41447)
- GDP-beta-L-fucose + SSEA3 <=> GDP + H+ + Globo-H (rxn41864)
- GDP-beta-L-fucose + CPD-19517 <=> GDP + H+ + VIM-2 (rxn41982, EC 2.4.1.152)
- GDP-beta-L-fucose + GnGnX-GP <=> GDP + H+ + N4-N-ACETYL-BETA-D-GLUCOSAMINYL-XF (rxn42353, EC 2.4.1.214)
- 1,3-beta-D-Galactosyl-N-acetyl-D-glucosaminyl-R + GDP-beta-L-fucose <=> GDP + H+ + 1,3-beta-D-Galactosyl-(alpha-1,4-L-fucosyl)-N-acetyl-D-glucosaminyl- R (rxn42479, EC 2.4.1.65)
- NADP + GDP-beta-L-fucose <=> NADPH + H+ + GDP-4-keto-6-L-deoxygalactose (rxn42866)
- GDP-beta-L-fucose + 2-2-N-linked-Glycan <=> GDP + H+ + N4-{N-acetyl-beta-D-glucosaminyl-(1,2)-alpha-D-mannosyl-(1,3)-[N-acetyl-beta-D-glucosaminyl-(1,2)-alpha-D-mannosyl-(1,6)]-beta-D-mannosyl-(1,4)-N-acetyl-beta-D-glucosaminyl-(1,4)-[alpha-L-fucosyl-(1,6)]-N-acetyl-beta-D-glucosaminyl}asparagine (rxn42886, EC 2.4.1.68)
- GDP-beta-L-fucose + CPD-18681 <=> GDP + H+ + CPD-18682 (rxn43022, EC 2.4.1.M5)
- GDP-beta-L-fucose + beta-Gal-13-beta-GalNac-R <=> GDP + H+ + Type-4-H-Antigen (rxn43242)
- GDP-beta-L-fucose + Type-2-H-Antigen <=> GDP + H+ + Antigen-Ley (rxn43416)
- GDP-beta-L-fucose + CPD-8594 <=> GDP + H+ + Antigen-Ley (rxn44114, EC 2.4.1.344)
- GDP-beta-L-fucose + O-methyl-4-O-[alpha-L-rhamnopyranosyl-(1->3)-2-O-methyl-alpha-L-rhamnopyranosyl]-hydroxybenzoate <=> GDP + H+ + O-methyl-4-O-[alpha-L-fucopyranosyl-(1->3)-alpha-L-rhamnopyranosyl-(1->3)-2-O-methyl-alpha-L-rhamnopyranosyl]-hydroxybenzoate (rxn44258)
- GDP-beta-L-fucose + Type-1-H-Antigen <=> GDP + H+ + Antigen-Leb (rxn44353)
- D-Galactosyl-1,4-beta-D-glucosyl-R + GDP-beta-L-fucose <=> GDP + H+ + Type-6-H-Antigen (rxn44512)
- 2 GDP-beta-L-fucose + Man3-GlcNAc4-Xyl-Fuc-Gal2-Proteins <=> 2 GDP + 2 H+ + Man3-GlcNAc4-Xyl-Fuc3-Gal2-Proteins (rxn44846)
- 1,3-beta-D-Galactosyl-N-acetyl-D-glucosaminyl-R + GDP-beta-L-fucose <=> GDP + H+ + Type-1-H-Antigen (rxn45275)
- GDP-beta-L-fucose + aNeuAc-23-bGal-13-bGlcNAC-R <=> GDP + H+ + sLea-Antigen (rxn45374)
- beta-D-Galactosyl-1,3-N-acetyl-D-galactosaminyl-R + GDP-beta-L-fucose <=> GDP + H+ + Type-3-H-Antigen (rxn45896)
- beta-D-Galactosyl-1,4-N-acetyl-D-glucosaminyl-glycoprotein + GDP-beta-L-fucose <=> GDP + H+ + CPD-8594 (rxn45912)
- GDP-beta-L-fucose + Protein-L-serines <=> GDP + H+ + L-fucose-protein-serine (rxn46155, EC 2.4.1.221)
- GDP-beta-L-fucose + Xyloglucans-Galactose-23 <=> GDP + H+ + XLFG-Xyloglucans (rxn46346)
- GDP-beta-L-fucose + 2-2-N-linked-Glycan <=> GDP + H+ + N(4)-{N-acetyl-beta-D-glucosaminyl-(1,2)-alpha-D-mannosyl-(1,3)-[N-acetyl-beta-D-glucosaminyl-(1,2)-alpha-D-mannosyl-(1,6)]-beta-D-mannosyl-(1,4)-N-acetyl-beta-D-glucosaminyl-(1,4)-[alpha-L-fucosyl-(1,3)]-N-acetyl-beta-D-glucosaminyl}asparagine (rxn46642)
- GDP-beta-L-fucose + VIM-2 <=> GDP + H+ + Difucosyl-sialyl-Lewis-X (rxn46684)
- GDP-beta-L-fucose + Type-1-A-antigen <=> GDP + H+ + Type-ALeb-antigen (rxn46888)
- 1,3-beta-D-Galactosyl-(alpha-1,4-L-fucosyl)-N-acetyl-D-glucosaminyl- R + GDP-beta-L-fucose <=> GDP + H+ + Antigen-Leb (rxn46953)
- alpha-N-Acetylneuraminyl-2,3-beta-D-galactosyl-1,4-N-acetyl-D- glucosaminyl-glycoprotein + GDP-beta-L-fucose <=> GDP + H+ + sLex-Antigen (rxn47066)
- GDP-beta-L-fucose + Type-2-B-antigen <=> GDP + H+ + Antigen-BLey (rxn47094)
- beta-D-Galactosyl-1,4-N-acetyl-D-glucosaminyl-glycoprotein + GDP-beta-L-fucose <=> GDP + H+ + Type-2-H-Antigen (rxn47478)
- Myxol + GDP-beta-L-fucose <=> GDP + H+ + myxol-2' fucoside (rxn47537)
- GDP-beta-L-fucose + Type-2-A-antigen <=> GDP + H+ + Antigen-ALey (rxn47919)
- GDP-beta-L-fucose + Type-1-B-antigen <=> GDP + H+ + Type-BLeb-antigen (rxn47981)
- GDP-beta-L-fucose + N(4)-{beta-D-GlcNAc-(1->2)-alpha-D-Man-(1->3)-[beta-D-GlcNAc-(1->2)-alpha-D-Man-(1->6)]-beta-D-Man-(1->4)-beta-D-GlcNAc-(1->4)-beta-D-GlcNAc}-L-asparaginyl-[protein] <=> GDP + H+ + N(4)-{beta-D-GlcNAc-(1->2)-alpha-D-Man-(1->3)-[beta-D-GlcNAc-(1->2)-alpha-D-Man-(1->6)]-beta-D-Man-(1->4)-beta-D-GlcNAcl-(1->4)-[alpha-L-Fuc-(1->6)]-beta-D-GlcNAc}-L-asparaginyl-[protein] (rxn48799)
- beta-D-Galactosyl-1,4-N-acetyl-D-glucosaminyl-glycoprotein + GDP-beta-L-fucose <=> GDP + H+ + a beta-D-galactosyl-(1->4)-[alpha-L-fucosyl-(1->3)]-N-acetyl-beta-D-glucosaminyl derivative (rxn48894)
- GDP-beta-L-fucose + N(4)-{beta-D-GlcNAc-(1->2)-alpha-D-Man-(1->3)-[beta-D-GlcNAc-(1->2)-alpha-D-Man-(1->6)]-beta-D-Man-(1->4)-beta-D-GlcNAc-(1->4)-beta-D-GlcNAc}-L-asparaginyl-[protein] <=> GDP + H+ + N(4)-{beta-D-GlcNAc-(1->2)-alpha-D-Man-(1->3)-[beta-D-GlcNAc-(1->2)-alpha-D-Man-(1->6)]-beta-D-Man-(1->4)-beta-D-GlcNAc-(1->4)-[(1->4)-alpha-L-Fuc]-beta-D-GlcNAc}-L-asparaginyl-[protein] (rxn49625)
- Lc4Cer + GDP-beta-L-fucose <=> GDP + H+ + Fuc-alpha1->2Gal-beta1->3GlcNAc-beta1->3Gal-beta1->4Glc-beta1-1'Cer (rxn50057)
- GM1 + GDP-beta-L-fucose <=> GDP + H+ + gangliosideFuc-GM1 (d18:1(4E)) (rxn51480)
- Galactosylgloboside + GDP-beta-L-fucose <=> GDP + H+ + Globo-H (rxn51481)
- GDP-beta-L-fucose + sLc4Cer <=> GDP + H+ + N-acetyl-alpha-neuraminosyl-(2->3)-beta-D-galactosyl-(1->3)-alpha-L-fucosyl-(1->4)-[N-acetyl-beta-D-glucosaminyl-(1->3)]-beta-D-galactosyl-(1->4)-beta-D-glucosyl-(1<->1')-N-acyl-sphing-4-enine (rxn52526)
- GDP-beta-L-fucose + 36-isoLD1 <=> GDP + H+ + N-acetyl-alpha-neuraminosyl-(2->3)-beta-D-galactosyl-(1->3)-alpha-L-fucosyl-(1->4)-[N-acetyl-alpha-neuraminosyl-(2->6)-N-acetyl-beta-D-glucosaminyl-(1->3)]-beta-D-galactosyl-(1->4)-beta-D-glucosyl-(1<->1')-N-acyl-sphing-4-enine (rxn52527)
- GDP-beta-L-fucose + ganglioside GM1 <=> GDP + H+ + ganglioside Fuc-GM1 (rxn52592)
- GDP-beta-L-fucose + a neolactoside nLc4Cer(d18:1(4E)) <=> GDP + H+ + IV2Fuc-nLc4Cer (rxn52595)
- GDP-beta-L-fucose + ganglioside GA1 <=> GDP + H+ + ganglioside Fuc-GA1 (rxn52597)
- GDP-beta-L-fucose + ganglioside GD1b <=> GDP + H+ + ganglioside Fuc-GD1b (rxn52598)
- Lc4Cer + GDP-beta-L-fucose <=> GDP + H+ + III(4)-a-Fuc-Lc4Cer(d18:1(4E)) (rxn52599)
- GDP-beta-L-fucose + a neolactoside nLc4Cer(d18:1(4E)) <=> GDP + H+ + a neolactoside III(3)-alpha-Fuc-nLc4Cer(d18:1(4E)) (rxn52600)
- GDP-beta-L-fucose + Neolactohexaosylceramides <=> GDP + H+ + III3Fuc-nLc6Cer (rxn52601)
- GDP-beta-L-fucose + N-acetyl-alpha-neuraminosyl-(2->3)-beta-D-galactosyl-(1->4)-N-acetyl-beta-D-glucosaminyl-(1->3)-beta-D-galactosyl-(1->4)-N-acetyl-beta-D-glucosaminyl-(1->3)-beta-D-galactosyl-(1->4)-beta-D-glucosyl-(1<->1')-ceramide <=> GDP + H+ + N-acetyl-alpha-neuraminosyl-(2->3)-beta-D-galactosyl-(1->4)-N-acetyl-beta-D-glucosaminyl-(1->3)-beta-D-galactosyl-(1->4)-[alpha-L-fucosyl-(1->3)]-N-acetyl-beta-D-glucosaminyl-(1->3)-beta-D-galactosyl-(1->4)-beta-D-glucosyl-(1<->1')-ceramide (rxn52604)
- GDP-beta-L-fucose + N-acetyl-alpha-neuraminosyl-(2->3)-beta-D-galactosyl-(1->4)-N-acetyl-beta-D-glucosaminyl-(1->3)-beta-D-galactosyl-(1->4)-N-acetyl-beta-D-glucosaminyl-(1->3)-beta-D-galactosyl-(1->4)-beta-D-glucosyl-(1<->1')-ceramide <=> GDP + H+ + N-acetyl-alpha-neuraminosyl-(2->3)-beta-D-galactosyl-(1->4)-[alpha-L-fucosyl-(1->3)]-N-acetyl-beta-D-glucosaminyl-(1->3)-beta-D-galactosyl-(1->4)-N-acetyl-beta-D-glucosaminyl-(1->3)-beta-D-galactosyl-(1->4)-beta-D-glucosyl-(1<->1')-ceramide (rxn52605)
- GDP-beta-L-fucose + beta-D-galactosyl-(1->4)-N-acetyl-beta-D-glucosaminyl-(1->3)-beta-D-galactosyl-(1->4)-N-acetyl-beta-D-glucosaminyl-(1->3)-beta-D-galactosyl-(1->4)-beta-D-glucosyl-(1<->1')-ceramide <=> GDP + H+ + beta-D-galactosyl-(1->4)-N-acetyl-beta-D-glucosaminyl-(1->3)-beta-D-galactosyl-(1->4)-[alpha-L-fucosyl-(1->3)]-N-acetyl-beta-D-glucosaminyl-(1->3)-beta-D-galactosyl-(1->4)-beta-D-glucosyl-(1<->1')-ceramide (rxn52607)
- GDP-beta-L-fucose + beta-D-galactosyl-(1->4)-N-acetyl-beta-D-glucosaminyl-(1->3)-beta-D-galactosyl-(1->4)-N-acetyl-beta-D-glucosaminyl-(1->3)-beta-D-galactosyl-(1->4)-beta-D-glucosyl-(1<->1')-ceramide <=> GDP + H+ + V3Fuc-nLc6Cer (rxn52608)
- GDP-beta-L-fucose + a neolactoside nLc4Cer <=> GDP + H+ + III3Fuc-nLc4Cer (rxn52610)
- GDP-beta-L-fucose + alpha-D-galactosyl-(1->3)-beta-D-galactosyl-(1->4)-N-acetyl-beta-D-glucosaminyl-(1->3)-beta-D-galactosyl-(1->4)-beta-D-glucosyl-(1<->1')-ceramide <=> GDP + H+ + a neolactoside IV(3)-alpha-Gal,III(3)-alpha-Fuc-nLc4Cer (rxn52611)
- GDP-beta-L-fucose + alpha-N-glycoloylneuraminosyl-(2->3)-beta-D-galactosyl-(1->4)-N-acetyl-beta-D-glucosaminyl-(1->3)-beta-D-galactosyl-(1->4)-N-acetyl-beta-D-glucosaminyl-(1->3)-beta-D-galactosyl-(1->4)-beta-D-glucosyl-(1<->1')-ceramide <=> GDP + H+ + alpha-N-glycoloylneuraminosyl-(2->3)-beta-D-galactosyl-(1->4)-N-acetyl-beta-D-glucosaminyl-(1->3)-beta-D-galactosyl-(1->4)-[alpha-L-fucosyl-(1->3)]-N-acetyl-beta-D-glucosaminyl-(1->3)-beta-D-galactosyl-(1->4)-beta-D-glucosyl-(1<->1')-ceramide (rxn52613)
- GDP-beta-L-fucose + a neolactoside IV(3)-alpha-NeuAc-nLc4Cer <=> GDP + H+ + N-acetyl-alpha-neuraminosyl-(2->3)-beta-D-galactosyl-(1->4)-[alpha-L-fucosyl-(1->3)]-N-acetyl-beta-D-glucosaminyl-(1->3)-beta-D-galactosyl-(1->4)-beta-D-glucosyl-(1<->1')-ceramide (rxn52614)
- GDP-beta-L-fucose + Lc4Cer <=> GDP + H+ + IV2Fuc-Lc4Cer (rxn52689)
- GDP-beta-L-fucose + a neolactoside nLc4Cer <=> GDP + H+ + IV2Fuc-nLc4Cer (rxn52691)
- GDP-beta-L-fucose + Lc4Cer <=> GDP + H+ + a lactoside III(4)-a-Fuc-Lc4Cer (rxn52697)
- GDP-beta-L-fucose + an alpha-Neu5Ac-(2->3)-beta-D-Gal-(1->4)-beta-D-GlcNAc-(1->3)-beta-D-Gal-(1->4)-[alpha-L-Fuc-(1->3)]-beta-D-GlcNAc derivative <=> GDP + H+ + an alpha-Neu5Ac-(2->3)-beta-D-Gal-(1->4)-[alpha-L-Fuc-(1->3)]-beta-D-GlcNAc-(1->3)-beta-D-Gal-(1->4)-[alpha-L-Fuc-(1->3)]-beta-D-GlcNAc derivative (rxn53373)
- alpha-N-Acetylneuraminyl-2,3-beta-D-galactosyl-1,4-N-acetyl-D- glucosaminyl-glycoprotein + GDP-beta-L-fucose <=> GDP + H+ + an alpha-Neu5Ac-(2->3)-beta-D-Gal-(1->4)-[alpha-L-Fuc-(1->3)]-beta-D-GlcNAc derivative (rxn54021)
- GDP-beta-L-fucose + an alpha-Neu5Ac-(2->3)-beta-D-Gal-(1->4)-beta-D-GlcNAc6S derivative <=> GDP + H+ + an alpha-Neu5Ac-(2->3)-beta-D-Gal-(1->4)-[alpha-L-Fuc-(1->3)]-beta-D-GlcNAc6S derivative (rxn55172)
- GDP-beta-L-fucose + alpha-Neu5Ac-(2->3)-beta-D-Gal-(1->4)-beta-D-GlcNAc-(1->3)-beta-D-Gal-(1->4)-D-Glc <=> GDP + H+ + alpha-Neu5Ac-(2->3)-beta-D-Gal-(1->4)-[alpha-L-Fuc-(1->3)]-beta-D-GlcNAc-(1->3)-beta-D-Gal-(1->4)-D-Glc (rxn55173)
- GDP-beta-L-fucose + alpha-Neu5Ac-(2->3)-beta-D-Gal-(1->4)-beta-D-GlcNAc-(1->3)-beta-D-Gal-(1->4)-beta-D-GlcNAc-(1->3)-beta-D-Gal-(1->4)-beta-D-GlcNAc <=> GDP + H+ + alpha-Neu5Ac-(2->3)-beta-D-Gal-(1->4)-[alpha-L-Fuc-(1->3)]-beta-D-GlcNAc-(1->3)-beta-D-Gal-(1->4)-beta-D-GlcNAc-(1->3)-beta-D-Gal-(1->4)-beta-D-GlcNAc (rxn55185)
- GDP-beta-L-fucose + alpha-Neu5Ac-(2->3)-beta-D-Gal-(1->4)-beta-D-GlcNAc-(1->3)-beta-D-Gal-(1->4)-[alpha-L-Fuc-(1->3)]-beta-D-GlcNAc-(1->3)-beta-D-Gal-(1->4)-beta-D-GlcNAc <=> GDP + H+ + alpha-Neu5Ac-(2->3)-beta-D-Gal-(1->4)-[alpha-L-Fuc-(1->3)]-beta-D-GlcNAc-(1->3)-beta-D-Gal-(1->4)-[alpha-L-Fuc-(1->3)]-beta-D-GlcNAc-(1->3)-beta-D-Gal-(1->4)-beta-D-GlcNAc (rxn55186)
- GDP-beta-L-fucose + a lactoside III(4)-a-Fuc-Lc4Cer <=> GDP + H+ + a lactoside IV(2),III(4)-a-[Fuc]2-Lc4Cer (rxn55292)
- N-Acetyllactosamine + GDP-beta-L-fucose <=> GDP + H+ + CD15 epitope (rxn55339)
- GDP-beta-L-fucose + methyl-8-{[beta-D-galactosyl-(1->4)-N-acetyl-beta-D-glucosaminyl]oxy}nonanoate <=> GDP + H+ + methyl 8-{[beta-D-galactosyl-(1->4)-[alpha-L-fucosyl-(1->3)]-N-acetyl-beta-D-glucosaminyl]oxy}nonanoate (rxn55340)
- GDP-beta-L-fucose + methyl 8-{[alpha-L-fucosyl-(1->2)-beta-D-galactosyl-(1->4)-N-acetyl-beta-D-glucosaminyl]oxy}nonanoate <=> GDP + H+ + methyl 8-{[alpha-L-Fuc-(1->2)-beta-D-Gal-(1->4)-[alpha-L-Fuc-(1->3)]-beta-D-GlcNAc]oxy}nonanoate (rxn55341)
- GDP-beta-L-fucose + N-acetyl-alpha-neuraminosyl-(2->3)-beta-D-galactosyl-(1->4)-N-acetyl-beta-D-glucosamine <=> GDP + H+ + N-acetyl-alpha-neuraminosyl-(2->3)-beta-D-galactosyl-(1->4)-[alpha-L-fucosyl-(1->3)]-N-acetyl-beta-D-glucosamine (rxn55342)
- GDP-beta-L-fucose + methyl 8-{[N-acetyl-alpha-neuraminosyl-(2->3)-beta-D-galactosyl-(1->4)-N-acetyl-beta-D-glucosaminyl]oxy}nonanoate <=> GDP + H+ + methyl 8-{[N-acetyl-alpha-neuraminosyl-(2->3)-beta-D-galactosyl-(1->4)-[alpha-L-fucosyl-(1->3)]-N-acetyl-beta-D-glucosaminyl]oxy}nonanoate (rxn55343)
- Lacto-N-biose + GDP-beta-L-fucose <=> GDP + H+ + beta-D-galactosyl-(1->3)-[alpha-L-fucosyl-(1->4)]-N-acetyl-D-glucosamine (rxn55344)
- GDP-beta-L-fucose + methyl 8-{[beta-D-galactosyl-(1->3)-N-acetyl-beta-D-glucosamyl]oxy}nonanoate <=> GDP + H+ + methyl 8-{[beta-D-galactosyl-(1->3)-[alpha-L-fucosyl-(1->4)]-N-acetyl-beta-D-glucosaminyl]oxy}nonanoate (rxn55345)
- GDP-beta-L-fucose + methyl 8-{[alpha-L-fucosyl-(1->2)-beta-D-galactosyl-(1->3)-N-acetyl-beta-D-glucosaminyl]oxy}nonanoate <=> GDP + H+ + methyl 8-{[alpha-L-fucosyl-(1->2)-beta-D-galactosyl-(1->3)-[alpha-L-fucosyl-(1->4)]-N-acetyl-beta-D-glucosaminyl]oxy}nonanoate (rxn55346)
- GDP-beta-L-fucose + methyl 8-{[N-acetyl-alpha-neuraminosyl-(2->3)-beta-D-galactosyl-(1->3)-N-acetyl-beta-D-glucosaminyl]oxy}nonanoate <=> GDP + H+ + methyl 8-{[N-acetyl-alpha-neuraminosyl-(2->3)-beta-D-galactosyl-(1->3)-[alpha-L-fucosyl-(1->4)]-N-acetyl-beta-D-glucosaminyl]oxy}nonanoate (rxn55347)
- LACT + GDP-beta-L-fucose <=> GDP + H+ + beta-D-galactosyl-(1->4)-[alpha-L-fucosyl-(1->3)]-D-glucose (rxn55355)
- GDP-beta-L-fucose + alpha-L-Fuc-(1->2)-beta-D-Gal-(1->3)-D-GlcNAc <=> GDP + H+ + alpha-L-Fuc-(1->2)-beta-D-Gal-(1->3)-[alpha-L-Fuc-(1->4)]-D-GlcNAc (rxn55357)
- GDP-beta-L-fucose + alpha-L-Fuc-(1->2)-beta-D-Gal-(1->4)-D-GlcNAc <=> GDP + H+ + alpha-L-Fuc-(1->2)-beta-D-Gal-(1->4)-[alpha-L-Fuc-(1->3)]-D-GlcNAc (rxn55358)
- GDP-beta-L-fucose + an alpha-Neu5Ac-(2->3)-beta-D-Gal-(1->3)-D-GlcNAc derivative <=> GDP + H+ + an alpha-Neu5Ac-(2->3)-beta-D-Gal-(1->3)-[alpha-L-Fuc-(1->4)]-beta-D-GlcNAc derivative (rxn55359)
- beta-D-Galactopyranosyl-(1->3)-N-acetyl-D-galactosamine + GDP-beta-L-fucose <=> GDP + H+ + alpha-L-fucosyl-(1->2)-beta-D-galactosyl-(1->3)-N-acetyl-D-galactosamine (rxn55367)
- GDP-beta-L-fucose + L-seryl-[protein] <=> GDP + H+ + 3-O-(alpha-L-fucosyl)-L-seryl-[protein] (rxn55506)
- GDP-beta-L-fucose + alpha-L-Fuc-(1->2)-beta-D-Gal-(1->4)-D-Glc <=> GDP + H+ + alpha-L-Fuc-(1->2)-beta-D-Gal-(1->4)-[alpha-L-Fuc-(1->3)]-D-Glc (rxn55584)
- GDP-beta-L-fucose + a beta-D-galactosyl-(1->4)-N-acetyl-beta-D-6-sulfooxy-glucosaminyl derivative <=> GDP + H+ + a beta-D-galactosyl-(1->4)-[alpha-L-fucosyl-(1->3)]-N-acetyl-beta-D-6-sulfooxy-glucosaminyl derivative (rxn55588)
- GDP-beta-L-fucose + an alpha-Neu5Ac-(2->3)-beta-D-Gal-(1->4)-beta-D-GlcNAc-(1->3)-beta-D-Gal-(1->4)-beta-D-GlcNAc derivative <=> GDP + H+ + an alpha-Neu5Ac-(2->3)-beta-D-Gal-(1->4)-beta-D-GlcNAc-(1->3)-beta-D-Gal-(1->4)-[alpha-L-Fuc-(1->3)]-beta-D-GlcNAc derivative (rxn56450)
- GDP-beta-L-fucose + L-threonyl-[protein] <=> GDP + H+ + 3-O-(alpha-L-fucosyl)-L-threonyl-[protein] (rxn56932)
- GDP-beta-L-fucose + L-seryl-[EGF-like domain protein] <=> GDP + H+ + 3-O-(alpha-L-fucosyl)-L-seryl-[EGF-like domain protein] (rxn56942)
- GDP-beta-L-fucose + L-threonyl-[EGF-like domain protein] <=> GDP + H+ + 3-O-(alpha-L-fucosyl)-L-threonyl-[EGF-like domain protein] (rxn56943)
- GDP-beta-L-fucose + beta-D-Gal-(1->4)-alpha-D-GlcNAc-(1->2)-beta-D-Gal-(1->4)-[alpha-L-Fuc-(1->3)]-alpha-D-GlcNAc-(1->2)-[alpha-D,D-Hep-(1->3)]3-alpha-D-Glu-(1->3)-[alpha-D-Glu-(1->6)]3-alpha-D,D-Hep-(1->3)-beta-L-Fuc-(1->3)-alpha-D-GlcNAc-diphospho-ditrans,octacis-undecaprenol <=> GDP + H+ + {beta-D-Gal-(1->4)-[alpha-L-Fuc-(1->3)]-alpha-D-GlcNAc-(1->2)}2-[alpha-D,D-Hep-(1->3)]3-alpha-D-Glu-(1->3)-[alpha-D-Glu-(1->6)]3-alpha-D,D-Hep-(1->3)-beta-L-Fuc-(1->3)-alpha-D-GlcNAc-diphospho-ditrans,octacis-undecaprenol (rxn57031)
- GDP-beta-L-fucose + alpha-D-GalNAc-(1->6)-alpha-D-Man-(1->3)-alpha-L-Fuc-(1->3)-alpha-D-GalNAc-PP-Und <=> GDP + H+ + alpha-L-Fuc-(1->3)-alpha-D-GalNAc-(1->6)-alpha-D-Man-(1->3)-alpha-L-Fuc-(1->3)-alpha-D-GalNAc-PP-Und (rxn57131)
- Undecaprenyl diphospho N-acetyl-glucosamine + GDP-beta-L-fucose <=> GDP + H+ + beta-L-Fuc-(1->3)-alpha-D-GlcNAc-PP-Und (rxn57235)
- GDP-beta-L-fucose + N-Acetyl-alpha-D-galactosaminyl-diphospho-ditrans,octacis-undecaprenol <=> GDP + H+ + alpha-L-Fuc-(1->3)-alpha-D-GalNAc-PP-Und (rxn57289)
- GDP-beta-L-fucose + beta-D-Gal-(1->3)-alpha-D-GalNAc-(1->3)-alpha-D-GlcNAc-PP-Und <=> GDP + H+ + alpha-L-Fuc-(1->2)-beta-D-Gal-(1->3)-alpha-D-GalNAc-(1->3)-alpha-D-GlcNAc-PP-undecaprenol (rxn57922)
- GDP-beta-L-fucose + beta-D-Gal-(1->3)-beta-D-GalNAc-(1->4)-alpha-D-Gal-(1->3)-alpha-D-GalNAc-PP-Und <=> GDP + H+ + alpha-L-Fuc-(1->2)-beta-D-Gal-(1->3)-beta-D-GalNAc-(1->4)-alpha-D-Gal-(1->3)-alpha-D-GalNAc-PP-Und (rxn57942)
- GDP-beta-L-fucose + beta-D-Gal-(1->3)-alpha-D-GlcNAc-diphospho-ditrans,octacis-undecaprenol <=> GDP + H+ + alpha-L-Fuc-(1->2)-beta-D-Gal-(1->3)-alpha-D-GlcNAc-PP-undecaprenol (rxn58257)
- GDP-beta-L-fucose + beta-D-Gal-(1->4)-[alpha-L-Fuc-(1->3)]-beta-D-GlcNAc-(1->3)-{beta-D-Gal-(1->4)-[alpha-L-Fuc-(1->3)]-alpha-D-GlcNAc-(1->2)}2-[alpha-D,D-Hep-(1->3)]3-alpha-D-Glu-(1->3)-[alpha-D-Glu-(1->6)]3-alpha-D,D-Hep-(1->3)-beta-L-Fuc-(1->3)-alpha-D-GlcNAc-diphospho-ditrans,octacis-undecaprenol <=> GDP + H+ + Helicobacter pylori O-antigen (rxn58388)
- GDP-beta-L-fucose + Glycoprotein-L-serine-or-L-threonine <=> GDP + H+ + a [protein with EGF-like domain]-3-O-alpha-L-fucosy-(L-serine/L-threonine) (rxn58995)
- GDP-beta-L-fucose + 2/3-O-Ac-alpha-L-Fuc-(1->3)-alpha-D-Glc-PP-Und <=> GDP + H+ + alpha-L-Fuc-(1->4)-2/3-O-Ac-alpha-L-Fuc-(1->3)-alpha-D-Glc-PP-Und (rxn59029)
- GDP-beta-L-fucose + alpha-D-Gal-(1->3)-beta-D-Gal-(1->3)-alpha-D-GalNAc-(1->3)-alpha-D-GlcNAc-PP-undecaprenol <=> GDP + H+ + alpha-L-Fuc-(1->2)-[alpha-D-Gal-(1->3)]-beta-D-Gal-(1->3)-alpha-D-GalNAc-(1->3)-alpha-D-GlcNAc-PP-Und (rxn59945)
- GDP-beta-L-fucose + beta-D-Gal-(1->4)-alpha-D-GlcNAc-(1->2)-[alpha-D,D-Hep-(1->3)]3-alpha-D-Glu-(1->3)-[alpha-D-Glu-(1->6)]3-alpha-D,D-Hep-(1->3)-beta-L-Fuc-(1->3)-alpha-D-GlcNAc-diphospho-ditrans,octacis-undecaprenol <=> GDP + H+ + beta-D-Gal-(1->4)-[alpha-L-Fuc-(1->3)]-alpha-D-GlcNAc-(1->2)-[alpha-D,D-Hep-(1->3)]3-alpha-D-Glu-(1->3)-[alpha-D-Glu-(1->6)]3-alpha-D,D-Hep-(1->3)-beta-L-Fuc-(1->3)-alpha-D-GlcNAc-diphospho-ditrans,octacis-undecaprenol (rxn60136)
- GDP-beta-L-fucose + Protein-L-serine-or-L-threonine <=> GDP + H+ + a [protein]-3-O-alpha-L-fucosy-(L-serine/L-threonine) (rxn60221)
- GDP-beta-L-fucose + beta-D-Glc-(1->3)-alpha-D-GalNAc-PP-Und <=> GDP + H+ + alpha-L-Fuc-(1->4)-beta-D-Glc-(1->3)-alpha-D-GalNAc-PP-Und (rxn60226)
- alpha-D-glucopyranosyl-diphosphoundecaprenol + GDP-beta-L-fucose <=> GDP + H+ + alpha-L-Fuc-(1->3)-alpha-D-Glc-PP-Und (rxn60240)
- GDP-beta-L-fucose + beta-D-Ribf-(1->4)-[alpha-L-Fuc-(1->2)]-beta-D-Gal-(1->3)-alpha-D-GlcNAc-PP-undecaprenol <=> GDP + H+ + alpha-L-Fuc-(1->3)-beta-D-Ribf-(1->4)-[alpha-L-Fuc-(1->2)]-beta-D-Gal-(1->3)-alpha-D-GlcNAc-PP-Und (rxn60409)
- GDP-beta-L-fucose + beta-D-Gal-(1->4)-beta-D-GlcNAc-(1->3)-{beta-D-Gal-(1->4)-[alpha-L-Fuc-(1->3)]-alpha-D-GlcNAc-(1->2)}2-[alpha-D,D-Hep-(1->3)]3-alpha-D-Glu-(1->3)-[alpha-D-Glu-(1->6)]3-alpha-D,D-Hep-(1->3)-beta-L-Fuc-(1->3)-alpha-D-GlcNAc-diphospho-ditrans,octacis-undecaprenol <=> GDP + H+ + beta-D-Gal-(1->4)-[alpha-L-Fuc-(1->3)]-beta-D-GlcNAc-(1->3)-{beta-D-Gal-(1->4)-[alpha-L-Fuc-(1->3)]-alpha-D-GlcNAc-(1->2)}2-[alpha-D,D-Hep-(1->3)]3-alpha-D-Glu-(1->3)-[alpha-D-Glu-(1->6)]3-alpha-D,D-Hep-(1->3)-beta-L-Fuc-(1->3)-alpha-D-GlcNAc-diphospho-ditrans,octacis-undecaprenol (rxn60601)
- GDP-beta-L-fucose + beta-D-Gal-(1->3)-alpha-D-Gal-(1->3)-alpha-D-GlcNAc-diphospho-ditrans,octacis-undecaprenol <=> GDP + H+ + alpha-L-Fuc-(1->2)-beta-D-Gal-(1->3)-alpha-D-Gal-(1->3)-alpha-D-GlcNAc-PP-Und (rxn60725)